Candidate Homo sapiens genes, from OCR of the figure and alias matching: LYST, STS, PTPRF, B4GALT1, ITGA2B, MYL4

Caption: Integrated analysis of gene expression and metabolite accumulation. CHS2 mutation suppressed gene expression and metabolite accumulation related to flavonoid, anthocyanin, and proanthocyanidin biosynthesis, while promoting gene expression and metabolite accumulation involved in stilbenoid biosynthesis, causing a metabolic pathway shift from flavonoids to stilbenoids
Paper: CRISPR/Cas9-mediated CHS2 mutation provides a new insight into resveratrol biosynthesis by causing a metabolic pathway shift from flavonoids to stilbenoids in Vitis davidii cells. Gongti Lai, et al. Hortic Res. 2025 Jan;12(1). PMC11718387, F8
Pathway figure: Integrated analysis of gene expression and metabolite accumulation
